Cibacron Blue F 3GA
Camelus, Comparative Toxicogenomics Database, MeSH C012842

Cibacron Blue F 3GA results in decreased activity of protein:
- CRYZ (PMID 9204392)
